A KEGG ortholog group

Name of this ortholog: Demerecviridae DNA primase/helicase
KEGG ortholog K26868
